Causal activity model. Organism: Saccharomyces cerevisiae S288C.

1. glucokinase activity, enabled by GLK1 [automatically integrated combinatorial, mutant phenotype: GO_REF:0000123, PMID 6341351]; HXK1 [automatically integrated combinatorial, direct assay: GO_REF:0000123, PMID 332086]; HXK2 [automatically integrated combinatorial, direct assay: GO_REF:0000123, PMID 332086]
   ATP(4-) + D-glucopyranose => hydron + D-glucopyranose 6-phosphate + ADP(3-) [GO_REF:0000123]
   occurs in: cytosol [GO_REF:0000123]
   part of: glucose 6-phosphate metabolic process [GO_REF:0000123]

Gene products: GLK1, HXK1, HXK2

Model: glucose-6-phosphate biosynthesis